Pathway figure: Desensitization pathway of GABAA receptors, one subunit at a time
Paper: The desensitization pathway of GABAA receptors, one subunit at a time. Marc Gielen, et al. Nat Commun. 2020;11:5369. PMC7585415, Fig. 3
Candidate Homo sapiens genes, from OCR of the figure and alias matching: AR, PSEN2, TBC1D8

Caption: The first part in the kinetic scheme is the binding of the agonist A to the resting state R, which favors the opening of the channel (AO state) with a gating efficacy E = β/α. Of note, unliganded openings do exist but are not taken into account for our kinetic modeling as they barely contribute to the electrophysiological response (see main text). We also only include one binding event, even though α1β2γ2 GABAARs contain two binding sites whose occupation is required for substantial activation. Upon channel opening, the receptor can then transit from a fully activated AO state to states where only one subunit enters its desensitized conformation (AD3, AD4, and AD5). From these states, a second subunit can also desensitize, before the final step leading to the state in which all subunits are desensitized.
